Target: NLRP7
Organism: Homo sapiens
Identifier: Q8WX94
Protein name: NACHT, LRR and PYD domains-containing protein 7

Regulation collected from pathway and interaction resources:
- Binding partners, no direction known: PYCARD [DeathDomain, KEGG; PMID 22361007]

Intercellular roles and location: intracellular, receptor